A KEGG ortholog group

Functional classification
KEGG Orthology (KO) > Not Included in Pathway or Brite > Unclassified: signaling and cellular processes > Others

The ortholog described above: ferritin-like protein 2
KEGG ortholog K02255
Symbol: ftnB

Genes in model organisms
Escherichia coli K-12 MG1655: ftnB

Cross-references
COG: COG1528
